Ligand: ozagrel
Type: synthetic organic, approved drug

Targets:
- CYP5A1 [TBXAS1] (inhibitor, inhibition; pIC50 8.2; human; PMID 8759636)
- CYP5A1 [TBXAS1] (inhibitor, inhibition, selective; pIC50 8.4; human; PMID 3093741, 1826620, 19783866)